(9Z)-hexadecenoyl-CoA + glycine = N-(9Z-hexadecenoyl)-glycine + CoA + H(+)
Rhea reaction RHEA:51372

Left side:
- (9Z)-hexadecenoyl-CoA [palmitoleoyl-CoA(4−)]: CHEBI:61540; formula C37H60N7O17P3S, charge -4; SMILES CCCCCC/C=C\CCCCCCCC(=O)SCCNC(=O)CCNC(=O)[C@H](O)C(C)(C)COP(=O)([O-])OP(=O)([O-])OC[C@H]1O[C@@H](n2cnc3c(N)ncnc32)[C@H](O)[C@@H]1OP(=O)([O-])[O-]
- glycine [glycine zwitterion]: CHEBI:57305; formula C2H5NO2, charge 0; SMILES [NH3+]CC(=O)[O-]
Right side:
- N-(9Z-hexadecenoyl)-glycine [N-[(9Z)-hexadecenoyl]glycinate]: CHEBI:134042; formula C18H32NO3, charge -1; SMILES CCCCCC/C=C\CCCCCCCC(=O)NCC(=O)[O-]
- CoA [coenzyme A(4−)]: CHEBI:57287; formula C21H32N7O16P3S, charge -4; SMILES CC(C)(COP(=O)([O-])OP(=O)([O-])OC[C@H]1O[C@@H](n2cnc3c(N)ncnc32)[C@H](O)[C@@H]1OP(=O)([O-])[O-])[C@@H](O)C(=O)NCCC(=O)NCCS
- H(+) [hydron]: CHEBI:15378; formula H, charge 1; SMILES [H+]
Reaction SMILES (left to right): CCCCCC/C=C\CCCCCCCC(=O)SCCNC(=O)CCNC(=O)[C@H](O)C(C)(C)COP(=O)([O-])OP(=O)([O-])OC[C@H]1O[C@@H](N2C=NC3=C2N=CN=C3N)[C@H](O)[C@@H]1OP(=O)([O-])[O-].[NH3+]CC(=O)[O-]>>CCCCCC/C=C\CCCCCCCC(=O)NCC(=O)[O-].CC(C)(COP(=O)([O-])OP(=O)([O-])OC[C@H]1O[C@@H](N2C=NC3=C2N=CN=C3N)[C@H](O)[C@@H]1OP(=O)([O-])[O-])[C@@H](O)C(=O)NCCC(=O)NCCS.[H+]
Status: approved, chemically balanced.
Gene Ontology function: GO:0047961 glycine N-acyltransferase activity
Specific form of: a fatty acyl-CoA + glycine = an N-(fatty acyl)-glycine + CoA + H(+) (RHEA:64244)

Enzymes curated in Swiss-Prot (1 proteins, 1 organisms):
- Homo sapiens (Human): GLYATL2, Glycine N-acyltransferase-like protein 2 (Q8WU03; physiological direction left-to-right; experimental; PMID:20305126)

Literature: PMID:20305126
